MNXR114491: S-adenosyl-L-methionine:(4E,8E)-sphinga-4,8-dienine ceramide C-methyltransferase

Reaction: S-adenosyl-L-homocysteine (MNXM1102167) + a 9-methyl-(4E,8E)-sphinga-4,8-dienine ceramide (MNXM149121) = S-adenosyl-L-methionine (MNXM1363767) + a (4E,8E)-4-sphinga-4,8-dienine ceramide (MNXM146246)
Not balanced or not checked.
Compounds:
- S-adenosyl-L-homocysteine (MNXM1102167; chebi:57856), C14H20N6O5S, charge 0, SMILES NC1=NC=NC2=C1N=CN2[C@@H]1O[C@H](CSCC[C@H]([NH3+])C(=O)[O-])[C@@H](O)[C@H]1O
- a 9-methyl-(4E,8E)-sphinga-4,8-dienine ceramide (MNXM149121; chebi:87033), C20H36NO3*, charge 0, SMILES [*]C(=O)N[C@@H](CO)[C@H](O)/C=C/CC/C=C(\C)CCCCCCCCC
- S-adenosyl-L-methionine (MNXM1363767; chebi:59789), C15H23N6O5S, charge 1, SMILES C[S+](CC[C@H]([NH3+])C(=O)[O-])C[C@H]1O[C@@H](N2C=NC3=C2N=CN=C3N)[C@H](O)[C@@H]1O
- a (4E,8E)-4-sphinga-4,8-dienine ceramide (MNXM146246; chebi:85953), C19H34NO3*, charge 0, SMILES [*]C(=O)N[C@@H](CO)[C@H](O)/C=C/CC/C=C/CCCCCCCCC
EC numbers: 2.1.1.317 (sphingolipid C(9)-methyltransferase)

The same reaction in each source database:
- KEGG R11193 (S-adenosyl-L-methionine:(4E,8E)-sphinga-4,8-dienine ceramide C-methyltransferase): S-Adenosyl-L-methionine + (4E,8E)-Sphinga-4,8-dienine ceramide <=> S-Adenosyl-L-homocysteine + 9-Methyl-(4E,8E)-sphinga-4,8-dienine ceramide
- MetaCyc RXN-16336: S-adenosyl-L-methionine + a (4E,8E)-sphinga-4,8-dienine ceramide => a 9-methyl-(4E,8E)-sphinga-4,8-dienine ceramide + S-adenosyl-L-homocysteine + H+
- Rhea 46804: a (4E,8E)-4-sphinga-4,8-dienine ceramide + S-adenosyl-L-methionine = a 9-methyl-(4E,8E)-sphinga-4,8-dienine ceramide + S-adenosyl-L-homocysteine + H(+)
- ModelSEED rxn43767: S-Adenosyl-L-methionine + Sphinga-4E-8E-dienine-Ceramides = S-Adenosyl-homocysteine + H+ + 9-Methyl-sphing-4-8-dienine-ceramides
